1,2-dichloro-4-nitrobenzene
Mus musculus, Comparative Toxicogenomics Database, MeSH C028328

Interactions in context:
- GSTA3 protein results in increased glutathionylation of 1,2-dichloro-4-nitrobenzene (PMID 21876218)
- GSTM1 protein affects the metabolism of 1,2-dichloro-4-nitrobenzene (PMID 1859377)
